Pathway figure: Wnt Signaling in Dendritic Cells: Its Role in Regulation of Immunity and Tolerance
Paper: Wnt Signaling in Dendritic Cells: Its Role in Regulation of Immunity and Tolerance. Daniel Swafford, et al. Discov Med. ;19(105):303-310. PMC4513356, Figure 1
Text mining of the figure suggests these Homo sapiens genes: TLR2, TLR6, CDH1, CTNNB1, FOXP3

Caption: β-catenin may be activated and upregulated by a number of signaling components, and the canonical Wnt pathway serves as one of the most critical mechanisms for its expression. Upon interaction of Wnt ligands with cognate Fzd receptors and LRP5/6 coreceptors, β-catenin is activated and translocates to the nucleus to interact with TCF/LEF transcription factors, which leads to target gene transcription. Additional β-catenin activators include PI3K/AKT signaling through TLR 2,6 stimulation, CD95/ERK signaling, and activation via disruption of E-cadherin interactions. β-catenin/TCF/LEF-mediated target gene transcription results in expression of anti-inflammatory cytokines, such as IL-10 and IL-27, which induce Type 1 regulatory T (Tr1) cells, and TGF-β, which may induce FoxP3+regulatory T (Treg) cells. In addition, vitamin A metabolizing enzymes (RALDH 1/2) are produced to convert vitamin A to retinoic acid (RA), which also induces Treg differentiation. Accumulation of Tregs in the tissue microenvironment may result in inhibition of pro-inflammatory Th1/Th17 cells. Pharmacological inhibition of Wnt/β-catenin may thus result in antitumor immunity, whereas use of pharmacological activators may lead to regression of inflammatory autoimmunity.
